MNXR186068: reaction in the MetaNetX namespace

Reaction: phosphoethanolamine + H(+) + 1-ALKENYL-2-ACYLGLYCEROL = Alkyl-enyl-acyl-gly-P-EtOH-amines + H2O
Mass and charge balanced.

The same reaction in each source database:
- ModelSEED rxn45038: H2O + Alkyl-enyl-acyl-gly-P-EtOH-amines = H+ + Phosphoethanolamine + 1-ALKENYL-2-ACYLGLYCEROL
